Curated chemical-gene interactions, Comparative Toxicogenomics Database
Organism: Macaca fascicularis

The compound results in decreased activity of protein:
- ACHE (PMID 20888357)

Interactions in context:
- N,N'-monomethylenebis(pyridiniumaldoxime) inhibits the reaction [the compound results in decreased activity of ACHE protein] (PMID 20888357)

Compound: VX-agent (MeSH C009680)
